Phosphorylation of ARR

Organism: Drosophila melanogaster
Source: Reactome R-DME-209387

Part of: Assembly of receptor complex

Spatzle (SPZ) dimer binding leads to Toll (TL) receptor homodimerisation and activation.
Evidence (PubMed): 15473860, 15041171, 16520547

Steps in order:

Reaction 1: Membrane localised SGG phosphorylates ARR
The resulting transmembrane co-receptor complex is now primed for phosphorylation on the C-terminal tail of Arrow (ARR) by a membrane localised Shaggy (SGG). Ser1490 in Human LRP6 is phosphorylated by GSK3beta.
Reaction: ATP [cytosol] + WG:FZ:ARR:GISH [plasma membrane] → WG:FZ:Phospho ARR:GISH [plasma membrane] + ADP [cytosol]
Catalyst: SGG [plasma membrane], protein serine/threonine kinase activity (EC 2.7.11.-)
Where:
  WG:FZ:ARR:GISH = complex of GISH, WG:FZ:ARR
  WG:FZ:ARR = complex of WG:FZ, ARR
  WG:FZ = complex of WG, FZ
  FZ = any of FZ, FZ2
  WG:FZ:Phospho ARR:GISH = complex of WG, GISH, Phospho ARR, FZ
  Phospho ARR: with phosphorylated residue
Follows, from another pathway: Membrane-bound GISH binds to ARR receptor complex (in Assembly of receptor complex)
Next: step 2

Reaction 2: GISH further phosphorylates ARR in the receptor complex
The bound kinase GISH phosphorylates two further residues on Arrow's (ARR) tail. Thr1493 and Thr1479 in Human LRP6 are phosphorylated by CKIgamma.
Reaction: 2 ATP [cytosol] + WG:FZ:Phospho ARR:GISH [plasma membrane] → WG:FZ:Phospho (3 sites) ARR:GISH [plasma membrane] + 2 ADP [cytosol]
Catalyst: WG:FZ:Phospho ARR:GISH [plasma membrane], protein serine/threonine kinase activity (active unit: GISH) (EC 2.7.11.-)
Where:
  WG:FZ:Phospho (3 sites) ARR:GISH = complex of WG, GISH, FZ, Phospho (3 sites) ARR
  Phospho (3 sites) ARR: with 3 x phosphorylated residue
Evidence (PubMed): 16987508
Leads on, in another pathway, to: Membrane recruitment of DSH to FZ and AXN to phosphorylated ARR (in Recruitment of the 'destruction complex' to the receptor complex, the degradation of AXN and release of ARM)

Participating genes (6): arr, fz, fz2, gish, sgg, wg